Relations of Homo sapiens OGG1 in Comparative Toxicogenomics Database, through Pathway Commons
Pathway Commons computed the links between genes from records about chemicals. Many just mean that two genes share a chemical or a treatment in the cited papers.

OGG1 catalyses a step that follows the step catalysed by AGT [PMID 19193190, 30354818]; APEX1 [PMID 19193190, 19896490]; CYP2D6 [PMID 15576237, 19193190]; DNMT1 [PMID 19193190, 19896490]; DNMT3B [PMID 19193190, 19896490]; GLRX [PMID 19193190, 19896490]; TXNRD1 [PMID 19193190, 19896490]; TXNRD2 [PMID 19193190, 19896490].
OGG1 controls expression of NUDT1 [PMID 25127756].
OGG1 controls production of 7,8-dihydro-8-oxoguanine [PMID 21873502, 21925250].
OGG1 has its expression controlled by DNMT1; DNMT3A; INS [PMID 28628672]; NEDD4L [PMID 35654123]; NOG [PMID 27188386]; NUDT1 [PMID 25127756]; SP1 [PMID 15760895]; TET1 [PMID 33388378]; TET2 [PMID 33388378]; TGFB1.
OGG1 has its state changed by ABCG2 [PMID 15760895, 37660740]; DNMT1; DNMT3A; ESR1 [PMID 15760895, 31689473]; GCLC [PMID 15760895]; MT1A [PMID 15760895, 22995156]; MT2A [PMID 15760895, 20303360, 21328412]; SLC11A2 [PMID 12388109, 15760895, 22562489, 28904291]; SLC39A14 [PMID 15760895, 28904291]; SLC39A8 [PMID 15760895, 22345571, 26102734, 34822840]; SLC47A1 [PMID 15760895, 27871888]; SLC47A2 [PMID 15760895, 27871888]; TET1 [PMID 33388378]; TET2 [PMID 33388378]; TNF [PMID 15760895, 22345571]; TRPM7 [PMID 15760895, 32080757]; TRPV5 [PMID 15760895, 23968883]; TRPV6 [PMID 15760895, 21146870, 23968883].
OGG1 is affected by 1,1'-azobis(N,N-dimethylformamide) [PMID 16923968]; 17beta-estradiol [PMID 22082530]; 3-isobutyl-1-methyl-7H-xanthine [PMID 28628672]; 4,4'-sulfonyldiphenol [PMID 28628672]; 5-aza-2'-deoxycytidine [PMID 22082530, 22112500, 30923867]; 7,12-dimethyltetraphene [PMID 25697376]; Arsenic [PMID 16759981, 20478284, 21235219, 21332098, 22641096, 35490796 and 1 more]; Arsenic Trioxide [PMID 20458559]; CGP 52608 [PMID 28238834]; Glyphosate [PMID 29359425, 31295307]; Gold [PMID 28433809]; L-ascorbic acid [PMID 33388378]; N-benzyloxycarbonyl-L-leucyl-L-leucyl-L-leucinal [PMID 35654123]; N-nitrosodimethylamine [PMID 19031421]; Resveratrol [PMID 22056336, 24894866]; Selenium [PMID 20478284]; Thymidine glycol [PMID 19193190]; Vincristine [PMID 23649840]; acrolein [PMID 32699268]; acrylamide [PMID 32763439]; all-trans-retinoic acid [PMID 15498508]; alpha-pinene [PMID 32699268]; aristolochic acid A [PMID 33212167]; aurintricarboxylic acid [PMID 26218629]; benzo[a]pyrene [PMID 26238291, 27901495].
OGG1 is affected by biphenyl-4-amine [PMID 16112689, 33847444]; bisphenol A [PMID 36572933]; bisphenol F [PMID 28628672]; cadmium atom [PMID 15760895, 16923968, 21605570]; cadmium dichloride [PMID 21671166, 22112500, 26472689]; chlorpyrifos [PMID 28887667, 29359425]; chromium atom [PMID 30496737]; chromium(6+) [PMID 23050433, 30496737]; cobalt dichloride [PMID 19320972]; crocidolite asbestos [PMID 11181447]; curcumin [PMID 21332098]; deoxynivalenol [PMID 24355168]; dexamethasone [PMID 28628672]; dioxygen [PMID 25030372]; dorsomorphin [PMID 27188386]; doxorubicin [PMID 36634904]; entinostat [PMID 26272509, 27188386]; ethanol [PMID 22056336]; folic acid [PMID 35490796, 36354958]; hydralazine [PMID 17183730]; hydrazines [PMID 26218629]; hydrogen peroxide [PMID 19651184]; indometacin [PMID 28628672]; lupeol [PMID 27235710]; mancozeb [PMID 27235710].
OGG1 is affected by menadione [PMID 23410634]; metformin [PMID 25697376]; monocrotophos [PMID 28887667]; myristicin [PMID 24792648]; ozone [PMID 29767793, 32699268, 35430440]; paclitaxel [PMID 15907983]; paracetamol [PMID 12540782, 16751229, 25704631, 29067470]; pesticide [PMID 29359425]; poly(ethylene imine) [PMID 28433809]; potassium dichromate [PMID 30496737]; quartz [PMID 27917503]; quercetin [PMID 19651184]; reactive oxygen species [PMID 25800948]; silicon dioxide [PMID 25351596]; silver molecular entity [PMID 21925250]; sodium arsenite [PMID 12359242, 17558810, 20643705, 26432159, 33388378]; sodium dichromate [PMID 11756223]; styrene [PMID 21030303]; tamibarotene [PMID 15498508]; titanium dioxide [PMID 21671166]; valproic acid [PMID 17183730]; volatile organic compound [PMID 32699268].
OGG1 is in a complex with RORA; SP1.